MRFAP1 (Morf4 family associated protein 1)
Signalling relations curated in SPIKE. Organism: Homo sapiens.

Interacts with: MORF4L1 (Y2H) [PMID 17145710]; CACNA1B (Y2H) [PMID 17145710]; MORF4L2 (Y2H) [PMID 17145710]; RPA3 (Y2H) [PMID 17145710]; RBL1 (Y2H) [PMID 17145710]; TRRAP (Y2H) [PMID 17145710]